Pathway: osmoregulated periplasmic glucan (OPG) biosynthesis
Organism: Escherichia coli (strain K12)

Class: Glycan metabolism

Member: Phosphoglycerol transferase I, gene mdoB (b4359), UniProt P39401, EC 2.7.8.20
  a phosphatidylglycerol + a membrane-derived-oligosaccharide D-glucose = a 1,2-diacyl-sn-glycerol + a membrane-derived-oligosaccharide 6-(glycerophospho)-D-glucose.
  Location: Cell inner membrane; Multi-pass membrane protein
  Function: Transfers a phosphoglycerol residue from phosphatidylglycerol to the membrane-bound nascent glucan backbones.
Member: Glucans biosynthesis protein C, gene mdoC (b1047), UniProt P75920, EC 2.1.-.-
  Location: Cell membrane; Multi-pass membrane protein
  Function: Necessary for the succinyl substitution of periplasmic glucans. Could catalyze the transfer of succinyl residues from the cytoplasmic side of the membrane to the nascent glucan backbones on the periplasmic side of the membrane.
Member: Glucans biosynthesis protein D, gene mdoD (b1424), UniProt P40120
  Location: Periplasm
  Function: Probably involved in the control of the structural glucose backbone of osmoregulated periplasmic glucans (OPGs).
Member: Glucans biosynthesis protein G, gene mdoG (b1048), UniProt P33136
  Location: Periplasm
  Function: Involved in the biosynthesis of osmoregulated periplasmic glucans (OPGs).
Member: Glucans biosynthesis glucosyltransferase H, gene mdoH (b1049), UniProt P62517, EC 2.4.1.-
  Location: Cell inner membrane; Multi-pass membrane protein
  Function: Involved in the biosynthesis of osmoregulated periplasmic glucans (OPGs).
Member: Phosphoethanolamine transferase OpgE, gene opgE (b0815), UniProt P75785, EC 2.7.-.-
  Location: Cell inner membrane; Multi-pass membrane protein
  Function: Catalyzes the addition of a phosphoethanolamine moiety to the osmoregulated periplasmic glucan (OPG) backbone.
  Evidence for the pathway: experimental (PMID:24228245)
